Relations of Homo sapiens LINC01016 in Comparative Toxicogenomics Database, through Pathway Commons

LINC01016 is affected by 17beta-estradiol [PMID 31614463]; benzo[e]pyrene [PMID 30157460]; methapyrilene [PMID 30157460].